A comparative transcriptome analysis of a wild purple potato and its red mutant provides insight into the mechanism of anthocyanin transformation
A comparative transcriptome analysis of a wild purple potato and its red mutant provides insight into the mechanism of anthocyanin transformation. Fang Liu, et al. PLoS One. 2018;13(1):e0191406. PMC5779664, F5

(A) The metabolic pathway of anthocyanin biosynthesis; the genes encoding enzymes enclosed in boxes were detected in this transcriptome, (B) heatmap of the rate of change of gene expression.

Possible Homo sapiens genes, matched automatically to the figure's text: PAM, LRIT1, SHCBP1, ACACA, BMS1, ACACB, LYST, F3
